# S-carboxymethylcysteine synthase
EC 4.5.1.5
Class: Lyases > Carbon-halide lyases > Carbon-halide lyases (only sub-subclass identified to date)
Systematic name: 3-chloro-L-alanine chloride-lyase (adding thioglycolate; S-carboxymethyl-L-cysteine-forming)
Also called: S-carboxymethyl-L-cysteine synthase

Reaction
  3-chloro-L-alanine + thioglycolate = S-carboxymethyl-L-cysteine + chloride

Reactions in KEGG
  3-Chloro-L-alanine + Thioglycolate <=> S-Carboxymethyl-L-cysteine + Cl- (R04003)

Substrates
  3-chloro-L-alanine; thioglycolate

Products
  S-carboxymethyl-L-cysteine; chloride

Comment
  A pyridoxal-phosphate protein.

History
  EC 4.5.1.5 created 1992

References
  Kumagai H et al. S-Carboxymethylcysteine synthase from Escherichia coli. Agric Biol Chem 53:2481-2487 (1989)
